EC 3.2.1.40: alpha-L-rhamnosidase (BRENDA) (part 1 of 5)
Reaction: 4',5,7-trihydroxyflavanone 7-rhamnoglucoside + H2O = 4',5,7-trihydroxyflavanone 7-glucoside + alpha-L-rhamnose
Class: Hydrolases > Glycosylases > Glycosidases, i.e. enzymes that hydrolyse O- and S-glycosyl compounds
Synonyms: More, alpha-L-rhamnosidase, rhamnosidase, alpha -L-, alpha-L-rhamnosidase T, alpha-L-rhamnosidase N, pnp-rhamnohydrolase, alpha-L-rhamnosidase Ram A, RhmA, alpha-L-rhamnosidase A, alpha-L-rhamnosidase B, gypenoside-alpha-L-rhamnosidase, saponin-alpha-L-rhamnosidase, RhaB, RhaA, Rham, RamA, naringinase, L-rhamnosidase, RhaB2, RhaB1, BtRha78A, KoRha, RhaL1, RHA-P, GH106 alpha-L-rhamnosidase, BtRha, AorhaA, DtRha, AoRha, alpha-RHA
MetaCyc pathways: rutin degradation (plants)

Protein in Aspergillus niger: studied in [Kurosawa 1973, Ono 1980, Kamiya 1985, Manzanares 1997]; R9W5L0 [Li 2018b, Li 2018c, Li 2016, Lei 2018]
Natural substrates and products in Aspergillus niger: alpha-L-rhamnoside + H2O -> alpha-L-rhamnose + ? (alpha-L-rhamnose in glycolipids or glycosides) [Kurosawa 1973, Ono 1980, Kamiya 1985, Manzanares 1997]
Substrates and products in Aspergillus niger: 4',5,7-trihydroxyflavanone 7-rhamnoglucoside + H2O -> 4',5,7-trihydroxyflavanone 7-glucoside + alpha-L-rhamnose (rhamnosidase N, naringin) [Kurosawa 1973]; naringin + H2O -> beta-D-glucopyranosyl-2,3-dihydro-4',5,7-trihydroxyflavone + alpha-L-rhamnose [Kurosawa 1973, Ono 1980, Manzanares 1997, Li 2018b, Li 2016]; p-nitrophenyl alpha-L-rhamnoside + H2O -> p-nitrophenol + alpha-L-rhamnose [Kurosawa 1973, Manzanares 1997]; rutin + H2O -> 3-glycosylquercetin + alpha-L-rhamnose (rhamnosidase N) [Kurosawa 1973]; 4',5,7-trihydroxyflavanone 7-rhamnoglucoside + H2O -> 4',5,7-trihydroxyflavanone 7-glucoside + alpha-L-rhamnose [Ono 1980, Manzanares 1997]; 3-O-alpha-L-rhamnopyranosyl-alpha-D-mannopyranoside + H2O -> alpha-L-rhamnose + alpha-D-mannose [Kamiya 1985]; methyl 3-O-alpha-L-rhamnopyranosyl-alpha-D-mannopyranoside + H2O -> alpha-L-rhamnose + methyl alpha-D-mannose [Kamiya 1985]; methyl 3-O-alpha-L-rhamnopyranosyl-alpha-D-xylopyranoside + H2O -> alpha-L-rhamnose + methyl alpha-D-xylose [Kamiya 1985]; methyl 3-O-alpha-L-rhamnopyranosyl-alpha-L-rhamnopyranoside + H2O -> alpha-L-rhamnose + methyl alpha-L-rhamnose [Kamiya 1985]; methyl 4-O-alpha-L-rhamnopyranosyl-alpha-D-galactopyranoside + H2O -> alpha-L-rhamnose + methyl alpha-D-galactose [Kamiya 1985]; methyl 4-O-alpha-L-rhamnopyranosyl-alpha-D-mannopyranoside + H2O -> alpha-L-rhamnose + methyl alpha-D-mannose [Kamiya 1985]; methyl 4-O-alpha-L-rhamnopyranosyl-alpha-D-xylopyranoside + H2O -> alpha-L-rhamnose + alpha-D-xylose [Kamiya 1985]; 2-phenylethyl beta-D-rutinoside + H2O -> 2-phenylethyl beta-D-glucopyranoside + alpha-L-rhamnose [Manzanares 1997]; geranyl-beta-D-rutinoside + H2O -> geranyl-beta-D-glycoside + alpha-L-rhamnose [Manzanares 1997]; hesperidin + H2O -> hesperetin 7-glucoside + alpha-L-rhamnose [Manzanares 1997]; p-nitrophenyl-alpha-L-rhamnopyranoside + H2O -> p-nitrophenol + alpha-L-rhamnopyranose [Manzanares 1997]; rutin + H2O -> 3-glycosylquercetin + alpha-L-rhamnose [Manzanares 1997]; 4-nitrophenyl alpha-L-rhamnopyranoside + H2O -> 4-nitrophenol + alpha-L-rhamnopyranose [Li 2018b]; ginsenoside Rg2 + H2O -> ginsenoside Rh1 + alpha-L-rhamnose (low activity) [Li 2018b]; hesperidin + H2O -> hesperetin 7-O-beta-D-glucoside + alpha-L-rhamnose [Li 2018b]; myricitrin + H2O -> 3,5,7-trihydroxy-2-(3,4,5-trihydroxyphenyl)-4H-chromen-4-one + alpha-L-rhamnose (low activity) [Li 2018b]; rutin + H2O -> isoquercitrin + alpha-L-rhamnose [Li 2018b]; saikosaponin C + H2O -> (3beta,16beta)-16-hydroxy-13,28-epoxyolean-11-en-3-yl) 6-O-beta-D-glucopyranosyl-beta-D-glucopyranoside + alpha-L-rhamnose (low activity) [Li 2018b]
Substrates and products in Aspergillus niger: 4-nitrophenyl alpha-L-rhamnopyranoside + H2O -> 4-nitrophenol + alpha-L-rhamnopyranose (70.1% of the activity compared to naringin) [Li 2016]; hesperidin + H2O -> hesperetin 7-O-beta-D-glucoside + alpha-L-rhamnose (144.9% of the activity compared to naringin) [Li 2016]; the enzyme posseses broad substrate specificities by hydrolyzing alpha-1,2, alpha-1,3 alpha-1,4, and alpha-1,6 linkages to beta-D-glucosides [Li 2016]; myricetrin + H2O -> 3,5,7-trihydroxy-2-(3,4,5-trihydroxyphenyl)-4H-chromen-4-one + alpha-L-rhamnose (22.5% of the activity compared to naringin) [Li 2016]; rutin + H2O -> isoquercitrin + alpha-L-rhamnose (136.7% of the activity compared to naringin) [Li 2016]; saikosaponin C + H2O -> (3beta,16beta)-16-hydroxy-13,28-epoxyolean-11-en-3-yl) 6-O-beta-D-glucopyranosyl-beta-D-glucopyranoside + alpha-L-rhamnose (9.19% of the activity compared to naringin) [Li 2016]; naringin dihydrochalcone + H2O -> trilobatin + alpha-L-rhamnose [Lei 2018]
Metals and ions in Aspergillus niger: Ca2+ (10 mM, 1.1fold activation. 100 mM, 1.4fold activation) [Li 2016]; Co2+ (10 mM, 1.1fold activation. 100 mM, 1.6fold activation) [Li 2016]; Cu2+ (10 mM, 1.2fold activation. 100 mM, 1.3fold activation) [Li 2016]; Fe2+ (10 mM, 1.1fold activation) [Li 2016]; Mg2+ (10 mM or 100 mM, 1.1fold activation) [Li 2016]; Mn2+ (100 mM, 1.5fold activation) [Li 2016]; Ni2+ (100 mM, 1.5fold activation) [Li 2016]; Zn2+ (10 mM, 1.1fold activation. 100 mM, 1.5fold activation) [Li 2016]
Inhibitors (-) in Aspergillus niger: Cu2+ (slight) [Kurosawa 1973]; Citric acid (no other organic acids, highest inhibition at low pH) [Ono 1980]; alpha-L-rhamnose (competitive) [Manzanares 1997]; Fe2+ (100 mM, complete inactivation) [Li 2016]; Fe3+ (10 mM, 46% inhibition. 100 mM, 91% inhibition) [Li 2016]; acetone (the addition of organic solvent can enhance solubility of naringin dihydrochalcone, but it also decreases enzyme activity. Dimethyl sulfoxide, acetone and methanol decrease enzyme activity more seriously than that of ethanol. When necessary, ethanol as a co-solvent with quantity less than 5% (v/v) is ecommended to improve the hydrolysis reaction of naringin dihydrochalcone) [Lei 2018]; dimethyl sulfoxide (the addition of organic solvent can enhance solubility of naringin dihydrochalcone, but it also decreases enzyme activity. Dimethyl sulfoxide, acetone and methanol decrease enzyme activity more seriously than that of ethanol. When necessary, ethanol as a co-solvent with quantity less than 5% (v/v) is ecommended to improve the hydrolysis reaction of naringin dihydrochalcone) [Lei 2018]; methanol (the addition of organic solvent can enhance solubility of naringin dihydrochalcone, but it also decreases enzyme activity. Dimethyl sulfoxide, acetone and methanol decrease enzyme activity more seriously than that of ethanol. When necessary, ethanol as a co-solvent with quantity less than 5% (v/v) is recommended to improve the hydrolysis reaction of naringin dihydrochalcone) [Lei 2018]
KM in Aspergillus niger: 2.65 mM for p-nitrophenyl alpha-L-rhamnoside [Kurosawa 1973]; 2.9 mM for p-nitrophenyl-alpha-L-rhamnopyranoside [Manzanares 1997]; 8.84 mM for 4-nitrophenyl alpha-L-rhamnopyranoside (pH 5.0, 60°C, mutant enzyme V529A) [Li 2018b]; 12.9 mM for 4-nitrophenyl alpha-L-rhamnopyranoside (pH 5.0, 60°C, wild-type enzyme) [Li 2018b]
kcat in Aspergillus niger: 5380 s-1 for 4-nitrophenyl alpha-L-rhamnopyranoside (pH 5.0, 60°C, mutant enzyme V529A) [Li 2018b]; 10200 s-1 for 4-nitrophenyl alpha-L-rhamnopyranoside (pH 5.0, 60°C, wild-type enzyme) [Li 2018b]
kcat/KM in Aspergillus niger: 608.6 mM-1 s-1 for 4-nitrophenyl alpha-L-rhamnopyranoside (pH 5.0, 60°C, mutant enzyme V529A) [Li 2018b]; 792 mM-1 s-1 for 4-nitrophenyl alpha-L-rhamnopyranoside (pH 5.0, 60°C, wild-type enzyme) [Li 2018b]
Specific activity in Aspergillus niger: 31.7 µmol/min/mg [Kurosawa 1973]; 711.9 µmol/min/mg (activity of the recombinant overexpressed enzyme, pH and temperature not specified in the publication) [Li 2016]
Source tissue in Aspergillus niger: liver [Kurosawa 1973]; commercial preparation [Manzanares 1997]
Post-translational modification in Aspergillus niger: glycoprotein (12% N-glycosylated) [Manzanares 1997]
Variants in Aspergillus niger: V529A (mutant enzyme with improved thermostability, improved substrate affinity and better resistance to the inhibition of glucose) [Li 2018b]; K406R/K573R (to improve the thermostability of the enzyme multiple arginine residues are introduced into the r-Rha1 sequence to replace several lysine residues that located on the surface of the folded enzyme. Hinted by in silico analysis, five surface Lys residues (K134, K228, K406, K440, K573) are targeted to produce a list of 5 single-residue mutants and 4 multiple-residue mutants using site-directed mutagenesis. Among these mutants, K406R/K573R shows the best thermostability improvement. The half-life of this mutant's enzyme activity increased 3 h at 60°C, 23 min at 65°C, and 3.5 min at 70°C, when compared with the wild type. With the enhanced thermostability, the mutant enzyme, K406R/K573R, has potentially broadened the applications of alpha-L-rhamnosidase in food processing industry) [Li 2018c]
Molecular weight in Aspergillus niger: 85000 Da (gel filtration, SDS-PAGE) [Manzanares 1997]
pH optimum in Aspergillus niger: 4.5-5 [Kurosawa 1973, Ono 1980, Manzanares 1997]; 5 [Li 2016]; 5-6 [Lei 2018]
pH range in Aspergillus niger: 2-7 [Kurosawa 1973]; 4-8 (when the enzyme is in the condition of pH 4.0 to 5.0 or pH 7.0 to 8.0, its activity decreases dramatically to 40% yield or even less, soluble enzyme) [Lei 2018]
Temperature optimum in Aspergillus niger: 65 °C [Manzanares 1997]; 60 °C [Li 2016]; 60 °C (immobilized enzyme) [Lei 2018]
Temperature range in Aspergillus niger: 30-70 °C (30°C: about 65% of maximal activity, 70°C: about 55% of maximal activity) [Li 2016]; 50-70 °C (55°C: about 50% of maximal activity, 70°C: about 40% of maximal activity, immobilized enzyme) [Lei 2018]
pH stability in Aspergillus niger: 3-11 (24 h, 4°C, more than 45% of its enzymatic activity is retained) [Li 2016]
Thermal stability in Aspergillus niger: 40 °C (no loss of activity after 4 h) [Manzanares 1997]; 50 °C (15% loss of activity after 4 h) [Manzanares 1997]; 60 °C (40% loss of activity after 1 h) [Manzanares 1997]; 60 °C (T1/2: 14.2 h (mutant enzyme V529A), 12.28 h (wild-type enzyme)) [Li 2018b]; 65 °C (T1/2: 50 min (mutant enzyme V529A), 35 min (wild-type enzyme)) [Li 2018b]; 70 °C (T1/2: 6.35 min (mutant enzyme V529A), 4.35 min (wild-type enzyme)) [Li 2018b]; 50 °C (half-life time: 32.66 h) [Li 2016]; 55 °C (half-life time: 15.44 h) [Li 2016]; 60 °C (half-life time: 2.59 h) [Li 2016]; 65 °C (half-life time: 18.7 min) [Li 2016]; 70 °C (half-life time: 4.6 min) [Li 2016]; 65 °C (significantly inactivated at the temperature above 65°C) [Lei 2018]
Stability in Aspergillus niger: enzyme immobilised onto kappa-carrageenan beads surface can be recycled for 10 reactions, 90% yield retained [Lei 2018]
Cloning in Aspergillus niger: expression in Pichia pastoris [Li 2018b]; overexpression in Pichia pastoris GS115s [Li 2016]
Application in Aspergillus niger: nutrition (debittering of fruit juice) [Ono 1980]; food industry (the enzyme can remove the bitter taste of naringin from citrus juices. Improvement of thermostabilty can promote the practical value of the enzyme in citrus juice processing) [Li 2018b]; food industry (with the enhanced thermostability, the mutant enzyme, K406R/K573R, has potentially broadened the applications of alpha-L-rhamnosidase in food processing industry) [Li 2018c]; drug development (the characteristics (good thermostability, wide range of pH-stability with the optimum pH of 5.0 and temperature of 60°C, not greatly affected by representative metal ions, excellent tolerance abilities against glucose and ethanol) of the enzyme suggest that it should be considered a potential new biocatalyst for food and drug industrial applications) [Li 2016]; food industry (the characteristics (good thermostability, wide range of pH-stability with the optimum pH of 5.0 and temperature of 60°C, not greatly affected by representative metal ions, excellent tolerance abilities against glucose and ethanol) of the enzyme suggest that it should be considered a potential new biocatalyst for food and drug industrial applications) [Li 2016]; food industry (efficient and cost-effective enzymatic production method for preparation of the high-valued natural sweetener trilobatin is developed by the combination of hydrogenation and enzymatic hydrolysis reactions with alpha-L-rhamnosidase as the catalyst in aqueous medium. This technology is adopting the cheap and largely available citrus flavanone naringin as the starting material for trilobatin synthesis, and the present enzymatic technology is possibly utilised by commercial for scale-up production. The production is a straightforward two-step process, in which naringin is hydrogenated into naringin dihydrochalcone and followed by removal of the rhamnosyl group of naringin dihydrochalcone by enzymatic hydrolysis using immobilised alpha-L-rhamnosidase as the catalyst. Under optimised conditions, an overall yield of 96% is achieved with a very low loading of alpha-L-rhamnosidase catalyst at 60 °C in a neutral aqueous buffer solution within 2 h. The immobilised alpha-L-rhamnosidase catalyst can be recycled for 10 reactions (90% yield retained)) [Lei 2018]
Names used in Aspergillus niger: alpha-L-rhamnosidase N [Kurosawa 1973]; narginase: complex of beta-D-glucosidase and alpha-L-rhamnosidase [Ono 1980]

Protein in Aspergillus terreus: CECT 2663 [Soria 2002]; studied in [Gallego 2001]; alpha-Rha (I0AZ41) [Pachl 2018, Ge 2017a, Ge 2018, Spohner 2015]
Substrates and products in Aspergillus terreus: p-nitrophenyl-alpha-L-rhamnopyranoside + H2O -> p-nitrophenol + alpha-L-rhamnopyranose [Soria 2002, Gallego 2001]; 4-nitrophenyl alpha-L-rhamnopyranoside + H2O -> 4-nitrophenol + alpha-L-rhamnopyranose [Ge 2017a, Ge 2018]; rutin + H2O -> isoquercitrin + alpha-L-rhamnose [Ge 2017a]; rutin + H2O -> isoquercitrin + alpha-L-rhamnose (the yield of isoquercitrin for the wild-type enzyme reached the maximum at 4 h. However, the yield of isoquercitrin for the mutants D594Q and G827K/D594Q enzyme reached the maximum at 6 h. The D594Q and G827K/D594Q mutant enzymes produce 13.5% and 11.0% more isoquercitrin than the wild-type, respectively) [Ge 2018]; dulcoside A + H2O no hydrolytic activity against dulcoside A analogues. No transrhamnosylation activity is observed; products: rubusoside + alpha-L-rhamnose [Spohner 2015]
Metals and ions in Aspergillus terreus: Ca2+ (stimulation) [Gallego 2001]; Co2+ (stimulation) [Gallego 2001]; Mg2+ (stimulation) [Gallego 2001]; Zn2+ (stimulation) [Gallego 2001]
Inhibitors (-) in Aspergillus terreus: L-rhamnose [Soria 2002]; prunin [Soria 2002]; Cd2+ [Gallego 2001]; D-glucose (21% w/v, decrease in activity by 20%) [Gallego 2001]; ethanol (12% v/v, decrease in activity by 20%) [Gallego 2001]; Hg2+ [Gallego 2001]; L-rhamnose (competitive) [Gallego 2001]
Ki in Aspergillus terreus: 2.1 mM for L-rhamnose (pH 5.5, 40°C) [Soria 2002]; 2.6 mM for prunin (pH 5.5, 40°C) [Soria 2002]; 2.5 mM for L-rhamnose [Gallego 2001]
KM in Aspergillus terreus: 0.17 mM for p-nitrophenyl-alpha-L-rhamnopyranoside [Gallego 2001]; 0.481 mM for 4-nitrophenyl alpha-L-rhamnopyranoside (pH 6.5, 65°C, without additives) [Ge 2017a]; 0.493 mM for 4-nitrophenyl alpha-L-rhamnopyranoside (pH 6.5, 65°C, in presence of 0.6 M sorbitol) [Ge 2017a]; 0.542 mM for 4-nitrophenyl alpha-L-rhamnopyranoside (pH 6.5, 65°C, in presence of 1.0 M sorbitol) [Ge 2017a]; 0.457 mM for 4-nitrophenyl alpha-L-rhamnopyranoside (pH 6.5, 65°C, mutant enzyme D594Q) [Ge 2018]; 0.458 mM for 4-nitrophenyl alpha-L-rhamnopyranoside (pH 6.5, 65°C, mutant enzyme D594Q/G827K) [Ge 2018]; 0.476 mM for 4-nitrophenyl alpha-L-rhamnopyranoside (pH 6.5, 65°C, wild-type enzyme) [Ge 2018]
kcat in Aspergillus terreus: 362.5 s-1 for 4-nitrophenyl alpha-L-rhamnopyranoside (pH 6.5, 65°C, in presence of 1.0 M sorbitol) [Ge 2017a]; 379.2 s-1 for 4-nitrophenyl alpha-L-rhamnopyranoside (pH 6.5, 65°C, in presence of 0.6 M sorbitol) [Ge 2017a]; 407.6 s-1 for 4-nitrophenyl alpha-L-rhamnopyranoside (pH 6.5, 65°C, without additives) [Ge 2017a]; 412 s-1 for 4-nitrophenyl alpha-L-rhamnopyranoside (pH 6.5, 65°C, wild-type enzyme) [Ge 2018]; 434 s-1 for 4-nitrophenyl alpha-L-rhamnopyranoside (pH 6.5, 65°C, mutant enzyme D594Q/G827K) [Ge 2018]; 458 s-1 for 4-nitrophenyl alpha-L-rhamnopyranoside (pH 6.5, 65°C, mutant enzyme D594Q) [Ge 2018]
kcat/KM in Aspergillus terreus: 670 mM-1 s-1 for 4-nitrophenyl alpha-L-rhamnopyranoside (pH 6.5, 65°C, in presence of 1.0 M sorbitol) [Ge 2017a]; 770 mM-1 s-1 for 4-nitrophenyl alpha-L-rhamnopyranoside (pH 6.5, 65°C, in presence of 0.6 M sorbitol) [Ge 2017a]; 850 mM-1 s-1 for 4-nitrophenyl alpha-L-rhamnopyranoside (pH 6.5, 65°C, without additives) [Ge 2017a]; 867 mM-1 s-1 for 4-nitrophenyl alpha-L-rhamnopyranoside (pH 6.5, 65°C, wild-type enzyme) [Ge 2018]; 947 mM-1 s-1 for 4-nitrophenyl alpha-L-rhamnopyranoside (pH 6.5, 65°C, mutant enzyme D594Q/G827K) [Ge 2018]; 1001 mM-1 s-1 for 4-nitrophenyl alpha-L-rhamnopyranoside (pH 6.5, 65°C, mutant enzyme D594Q) [Ge 2018]
Specific activity in Aspergillus terreus: 454 µmol/min/mg (substrate: 4-nitrophenyl alpha-L-rhamnopyranoside, pH 6.5, 65°C, wild-type enzyme) [Ge 2018]; 486 µmol/min/mg (substrate: 4-nitrophenyl alpha-L-rhamnopyranoside, pH 6.5, 65°C, mutant enzyme D594Q/G827K) [Ge 2018]; 504 µmol/min/mg (substrate: 4-nitrophenyl alpha-L-rhamnopyranoside, pH 6.5, 65°C, mutant enzyme D594Q) [Ge 2018]
Source tissue in Aspergillus terreus: culture fluid (culture condition: L-rhamnose as sole carbon source, enzyme biosynthesis is repressed by glucose) [Gallego 2001]
Post-translational modification in Aspergillus terreus: glycoprotein [Pachl 2018]
Variants in Aspergillus terreus: D594C (increased thermal stability at 70°C) [Ge 2018]; D594P (strongly decreased thermal stability at 70°C) [Ge 2018]; D594Q (half-life at 70°C is prolonged by 2.1fold. Analysis of the 3D structure shows that in the thermostable variants the number of hydrogen bonds and salt bridges is increased, explaining the enhanced thermostability. The KM value for 4-nitrophenyl-alpha-L-rhamnopyranoside decreases by 4.0%. The kcat/KM value increases by 15.5%. The mutant enzyme exhibits markedly improved isoquercitrin yield at 70°C that increases by 13.5%) [Ge 2018]; D594Q/G827K (half-life at 70°C is prolonged by 2.3fold. Analysis of the 3D structure shows that in the thermostable variants the number of hydrogen bonds and salt bridges is increased, explaining the enhanced thermostability. The KM value for 4-nitrophenyl-alpha-L-rhamnopyranoside decreases by 3.8%. The kcat/KM value increases by 9.2%. The mutant enzyme exhibits markedly improved isoquercitrin yield at 70°C that increases by 11.0%) [Ge 2018]; G827I (slightly increased thermal stability at 70°C) [Ge 2018]; G827K (increased thermal stability at 70°C) [Ge 2018]; G827L (increased thermal stability at 70°C) [Ge 2018]; G827M (increased thermal stability at 70°C) [Ge 2018]
Subunits in Aspergillus terreus: x * 96000, SDS-PAGE [Gallego 2001]; monomer [Pachl 2018]
Molecular weight in Aspergillus terreus: 96000 Da (x * 96000, SDS-PAGE) [Gallego 2001]; 98000 Da [Pachl 2018]
pH optimum in Aspergillus terreus: 4 [Gallego 2001]; 6.5 (wild-type enzyme, mutant enzyme D594Q and mutant enzyme G827K/D594Q) [Ge 2018]
pH range in Aspergillus terreus: 5-7.5 (wild-type enzyme and mutant enzymes D594Q and G827K/D594Q retain more than 90% relative activity over the pH range 5.0-7.5) [Ge 2018]
Temperature optimum in Aspergillus terreus: 44 °C [Gallego 2001]; 65 °C (wild-type enzyme, mutant enzyme D594Q and mutant enzyme G827K/D594Q) [Ge 2018]; 65 enzyme produced by Pichia pastoris [Spohner 2015]
Temperature range in Aspergillus terreus: 65-75 °C (65°C: temperature-optimum of wild-type enzyme and mutant enzymes D594Q and G827K/D594Q. At 70 °C, the wild type enzyme retains 88.4% of its maximum activity, whereas the D594Q and G827K/D594Q mutant enzymes retain 96.6% and 98.5% of their maximum activities, respectively. At 75°C, the wild-type enzyme retains 48.5% of its maximum activity, whereas the D594Q and G827K/D594Q mutant enzymes retain 71.2% and 81.1% of their maximum activities, respectively) [Ge 2018]
pI in Aspergillus terreus: 4.9 (isoelectric focusing) [Gallego 2001]
Thermal stability in Aspergillus terreus: 50 °C (2 h, 85% residual activity, inactivation is completely reversible, rhamnose and naringin protect) [Soria 2002]; 60 °C (2 h, 70% residual activity, inactivation is completely reversible, rhamnose and naringin protect) [Soria 2002]; 65 °C (2 h, 55% residual activity) [Soria 2002]; 70 °C (2 h, 10% residual activity) [Soria 2002]; 65 °C (half-life: 127.9 min without sorbitol, 5803 min in presence of 2.0 M sorbitol) [Ge 2017a]; 70 °C (half-life: 18.2 min without sorbitol, 313.7 min in presence of 2.0 M sorbitol. Half-life and activation free energy are increased by 17.2fold and 8.2 kJ/mol, respectively in presence of 2.0 M sorbitol) [Ge 2017a]; 75 °C (half-life: 1.8 min without sorbitol, 54.6 min in presence of 2.0 M sorbitol. 2.0 M sorbitol prolonges the half-life 30.3fold) [Ge 2017a]; 70 °C (half-life: 19 min (wild-type enzyme), 39.8 min (mutant enzyme D594Q), 43.1 min (mutant enzyme D594Q/G827K)) [Ge 2018]
Crystal structure in Aspergillus terreus: X-ray structure of the GH78 family alpha-L-rhamnosidase from Aspergillus terreus has been determined at 1.38 A resolution using the sulfur single-wavelength anomalous dispersion phasing method [Pachl 2018]
Cloning in Aspergillus terreus: expression in Pichia pastoris [Ge 2017a]; expression of alpha-L-rhamnosidase in Pichia pastoris and Kluyveromyces lactis achieves high protein yields of up to 17.6 U/ml and 30.6 U/ml [Spohner 2015]
Application in Aspergillus terreus: industry (stable alpha-L-rhamnosidase with cleaving terminal alpha-L-rhamnose activity has great potential in industrial application. Enhancing the thermostability of alpha-L-rhamnosidase from Aspergillus terreus makes it a good candidate for industrial processes of isoquercitrin preparation) [Ge 2017a]; synthesis (adding sorbitol has great potential to promote enzymatic conversion of rutin to isoquercitrin production. Isoquercitrin has several biological activities, including anti-mutagenesis, anti-virus, anti-hypertensive, anti-proliferative effects, lipid peroxidation, oxidative-stress protection as well as other pharmacological effects) [Ge 2017a]; food industry (alpha-L-rhamnosidase is an important enzyme with applications in the food industries because it can release terminal L-rhamnose residues from various natural products. The D594Q and G827K/D594Q mutant enzymes are more suitable for the industrial processes of isoquercitrin preparation than the wild-type enzyme) [Ge 2018]; pharmacology (alpha-L-rhamnosidase is an important enzyme with applications in the pharmaceutical industries because it can release terminal L-rhamnose residues from various natural products. The D594Q and G827K/D594Q mutant enzymes are more suitable for the industrial processes of isoquercitrin preparation than the wild-type enzyme) [Ge 2018]; food industry Aspergillus terreus alpha-L-rhamnosidase specifically hydrolyses the glycosidic linkage of dulcoside A (the bitterest compounds in steviol glycoside mixtures), and converts it to rubusoside. During a 12 h biotransformation, the dulcoside A from crude leaf extracts is completely converted by recombinant alpha-L-rhamnosidase from Aspergillus terreus into rubusoside. This process offers a promising approach for reducing the bitterness of steviol glycoside mixtures Aspergillus terreus [Spohner 2015]
Temperature Stability [°C] in Aspergillus terreus: 60 half-life: more than 30 h [Spohner 2015]
pH Optimum in Aspergillus terreus: 6 8 recombinant enzymes [Spohner 2015]

Protein in Bacillus sp. (in: Bacteria): GL1 [Hashimoto 1999]; Q93RE7, Q93RE8 (Q93RE7: ene rhaB, when grown on gellan medium, only this isoform is expressed; Q93RE8: gene rhaA) [Hashimoto 2003]; Q93RE7 (rhamnosidase B, RhaB) [Cui 2006, Cui 2007]
Natural substrates and products in Bacillus sp. (in: Bacteria): alpha-L-rhamnoside + H2O -> alpha-L-rhamnose + ? (alpha-L-rhamnose in glycolipids or glycosides) [Hashimoto 1999]; isozyme plays a crucial role in complete metabolism of gellan [Hashimoto 2003]; gellan + H2O -> alpha-L-rhamnose + ? (hydrolytic reaction, release of rhamnose from the disaccharide) [Cui 2006]
Substrates and products in Bacillus sp. (in: Bacteria): p-nitrophenyl alpha-L-rhamnoside + H2O -> p-nitrophenol + alpha-L-rhamnose [Hashimoto 1999]; rhamnosyl-glucose + H2O -> glucose + alpha-L-rhamnose (gellan as carbon-source) [Hashimoto 1999]; gellan + H2O -> L-rhamnose + ? [Hashimoto 2003]; naringin + H2O -> L-rhamnose + ? [Hashimoto 2003]; p-nitrophenyl-alpha-L-rhamnopyranoside + H2O -> p-nitrophenol + alpha-L-rhamnopyranose [Hashimoto 2003]; p-nitrophenyl-beta-D-fucopyranoside + H2O -> p-nitrophenol + beta-D-fucopyranose (product: 2.9% of activity compared to p-nitrophenyl-alpha-L-rhamnopyranoside) [Hashimoto 2003]; p-nitrophenyl-beta-D-galactopyranoside + H2O -> p-nitrophenol + beta-D-galactopyranose (product: 1.6% of activity compared to p-nitrophenyl-alpha-L-rhamnopyranoside) [Hashimoto 2003]; 4-nitrophenyl-alpha-L-rhamnopyranoside + H2O -> 4-nitrophenol + alpha-L-rhamnopyranose [Cui 2006]; gellan + H2O -> alpha-L-rhamnose + ? (release of rhamnose from the substrate, hydrolytic reaction) [Cui 2006]; gellan + H2O -> alpha-L-rhamnose + ? (release of rhamnose from the disaccharide, hydrolytic reaction; product: residues interacting with rhamnose that are crucial for enzyme catalysis and/or substrate binding identified by crystallization) [Cui 2007]; naringin + H2O -> 4',5,7-trihydroxyflavanone-7-beta-D-glucoside + alpha-L-rhamnose (bitter flavour source in fruit) [Cui 2007]; p-nitrophenyl-alpha-L-rhamnopyranoside + H2O -> p-nitrophenol + alpha-L-rhamnopyranose (assay reaction system to determine activity of wild-type and mutant enzymes) [Cui 2007]
Metals and ions in Bacillus sp. (in: Bacteria): Ca2+ (calcium ions essential for crystallization, calcium binding shown in crystallized form) [Cui 2007]
Inhibitors (-) in Bacillus sp. (in: Bacteria): CuCl2 (1 mM, 4% residual activity; 1 mM, 70% residual activity) [Hashimoto 2003]; D-glucose (10 mM, 56% residual activity) [Hashimoto 2003]; FeCl3 (1 mM, 76% residual activity) [Hashimoto 2003]; HgCl2 (0.1 mM, 0.23% residual activity) [Hashimoto 2003]; L-rhamnose (10 mM, 14% residual activity; 10 mM, 37% residual activity) [Hashimoto 2003]; p-chloromercuribenzoic acid (0.1 mM, 50% residual activity) [Hashimoto 2003]; ZnCl2 (1 mM, 73% residual activity) [Hashimoto 2003]; L-rhamnose (crystallized complex with interacting site determined, for kinetic assay different concentrations ranging between 0 and 100 mM of rhamnose used) [Cui 2007]
Ki in Bacillus sp. (in: Bacteria): 1.8 mM for L-rhamnose (crystallized complex with interacting site analyzed) [Cui 2007]
KM in Bacillus sp. (in: Bacteria): 0.119 mM for p-nitrophenyl-alpha-L-rhamnopyranoside (pH 7.0) [Hashimoto 2003]; 0.282 mM for p-nitrophenyl-alpha-L-rhamnopyranoside (pH 7.0) [Hashimoto 2003]; 2.5 micrograms per ml of purified protein used for the wild-type enzyme and 500 micrograms per ml for mutant enzymes [Cui 2007]; 0.28 mM for p-nitrophenyl-alpha-L-rhamnopyranoside (wild-type) [Cui 2007]; 0.3 mM for p-nitrophenyl-alpha-L-rhamnopyranoside (E572Q) [Cui 2007]; 0.31 mM for p-nitrophenyl-alpha-L-rhamnopyranoside (E841Q) [Cui 2007]; 0.36 mM for p-nitrophenyl-alpha-L-rhamnopyranoside (D567N) [Cui 2007]; 0.48 mM for p-nitrophenyl-alpha-L-rhamnopyranoside (D579N) [Cui 2007]
Specific activity in Bacillus sp. (in: Bacteria): 54 µmol/min/mg (pH 7.0) [Hashimoto 2003]; 54.4 µmol/min/mg (pH 7.0) [Hashimoto 2003]; assay in a reaction system containing 0.4 mM p-nitrophenyl-alpha-L-rhamnopyranoside as a substrate and 50 mM potassium phosphate buffer, resultant p-nitrophenol concentration determined spectrophotometrically [Cui 2006]; assayed in a reaction system containing 0.4 mM p-nitrophenyl-alpha-L-rhamnopyranoside as a substrate and 50 mM potassium phosphate buffer, resultant p-nitrophenol concentration determined spectrophotometrically [Cui 2007]
Localisation in Bacillus sp. (in: Bacteria): extracellular [Hashimoto 1999]
Source tissue in Bacillus sp. (in: Bacteria): culture filtrate [Hashimoto 1999]
Post-translational modification in Bacillus sp. (in: Bacteria): proteolytic modification [Hashimoto 2003]
Variants in Bacillus sp. (in: Bacteria): D567N (mutagenesis of catalytic amino acid residues identifed by crystallization studies, enzyme activity reduced) [Cui 2007]; D579N (mutagenesis of catalytic amino acid residues identifed by crystallization studies, enzyme activity reduced) [Cui 2007]; E572Q (mutagenesis of catalytic amino acid residues identifed by crystallization studies, enzyme activity reduced) [Cui 2007]; E841Q (mutagenesis of catalytic amino acid residues identifed by crystallization studies, enzyme activity reduced) [Cui 2007]
Subunits in Bacillus sp. (in: Bacteria): monomer (1 * 100000, SDS-PAGE) [Hashimoto 1999]; monomer (1 * 106000, deduced from gene sequence, 1 * 105000, SDS-PAGE) [Hashimoto 2003]; pentamer (5 * 98300, deduced from gene sequence, 5 * 98000, SDS-PAGE) [Hashimoto 2003]; homodimer (crystallized form, 1908 amino acids of residues 3-956, 43 glycerol molecules, four calcium ions, 1755 water molecules identified in the crystallized form) [Cui 2007]
Molecular weight in Bacillus sp. (in: Bacteria): 100000 Da (native gradient PAGE, SDS-PAGE) [Hashimoto 1999]; 98000 Da (5 * 98300, deduced from gene sequence, 5 * 98000, SDS-PAGE) [Hashimoto 2003]; 98300 Da (5 * 98300, deduced from gene sequence, 5 * 98000, SDS-PAGE) [Hashimoto 2003]; 100000 Da (gel filtration, PAGE) [Hashimoto 2003]; 105000 Da (1 * 106000, deduced from gene sequence, 1 * 105000, SDS-PAGE) [Hashimoto 2003]; 106000 Da (1 * 106000, deduced from gene sequence, 1 * 105000, SDS-PAGE) [Hashimoto 2003]; 500000 Da (gel filtration, PAGE) [Hashimoto 2003]
pH optimum in Bacillus sp. (in: Bacteria): 7 [Hashimoto 1999]; 6.5-7 [Hashimoto 2003]; 7 (assay at) [Cui 2006, Cui 2007]
Temperature optimum in Bacillus sp. (in: Bacteria): 50 °C [Hashimoto 1999]; 40 °C [Hashimoto 2003]; 30 °C (assay at) [Cui 2006, Cui 2007]
Thermal stability in Bacillus sp. (in: Bacteria): 55 °C (80% loss of activity after 10 min, pH 7) [Hashimoto 1999]
Stability in Bacillus sp. (in: Bacteria): pepstatin stabilizes [Hashimoto 1999]; phenylmethanesulfonyl fluorid stabilizes [Hashimoto 1999]
Crystal structure in Bacillus sp. (in: Bacteria): native and selenomethionine-derivaties, crystallized at 293 K, hanging-drop vapour diffusion with PEG 8000 as a precipitant, data collection and statistics indicated [Cui 2006]; native and selenomethionine-derivaties, 1.9 A resolution with a final R-factor of 18.2%, hanging-drop method, data-collection and statistics indicated, overall structure shown, quaternary structure, catalytic domain and active cleft determined, complex with the reaction product rhamnose determined and refined at 2.1 A with a final R-factor of 19.5% [Cui 2007]
Cloning in Bacillus sp. (in: Bacteria): expressed in Escherichia coli B834-DE3 containing pET3a-RhaB plasmid [Cui 2006]; expressed in Escherichia coli strain HMS174-DE3, transformation with mutant plasmids, pD567N, pE572Q, pD579N, or pE841Q for mutant generation [Cui 2007]
Purification in Bacillus sp. (in: Bacteria): recombinant protein, gel filtration, SDS-PAGE [Cui 2006]; native and recombinant proteins, gel filtration, SDS-PAGE [Cui 2007]
Names used in Bacillus sp. (in: Bacteria): alpha-L-rhamnosidase [Cui 2006, Cui 2007]

References:
[Kurosawa 1973] Kurosawa, Y.; Ikeda, K.; Egami, F. alpha-L-Rhamnosidases of the liver of Turbo cornutus and Aspergillus niger (1973), J. Biochem., 73, 31-37.
[Ono 1980] Ono, M. Inhibitory effects of citric acid in enzymatic debittering of citrus fruit juice (1980), J. Ferment. Technol., 58, 387-389.
[Kamiya 1985] Kamiya, S.; Esaki, S.; Ito-Tanaka, R. Synthesis of certain disaccharides containing a alpha- or beta-L-rhamnopyranosidic group and the substrate specificity of alpha-L-rhamnosidase from Aspergillus niger (1985), Agric. Biol. Chem., 49, 2351-2358.
[Manzanares 1997] Manzanares, P.; de Graaff, L.H.; Visser, J. Purification and characterization of an alpha-L-rhamnosidase from Aspergillus niger (1997), FEMS Microbiol. Lett., 157, 279-283.
[Hashimoto 1999] Hashimoto, W.; Nankai, H.; Sato, N.; Kawai, S.; Murata, K. Characterization of alpha-L-rhamnosidase of Bacillus sp. GL1 responsible for the complete depolymerization of gellan (1999), Arch. Biochem. Biophys., 368, 56-60.
[Hashimoto 2003] Hashimoto, W.; Miyake, O.; Nankai, H.; Murata, K. Molecular identification of an alpha-L-rhamnosidase from Bacillus sp strain GL1 as an enzyme involved in complete metabolism of gellan (2003), Arch. Biochem. Biophys., 415, 235-244.
[Soria 2002] Soria, F.; Ellenrieder, G. Thermal inactivation and product inhibition of Aspergillus terreus CECT 2663 alpha-L-rhamnosidase and their role on hydrolysis of naringin solutions (2002), Biosci. Biotechnol. Biochem., 66, 1442-1449.
[Gallego 2001] Gallego, M.V.; Pinaga, F.; Ramon, D.; Valles, S. Purification and characterization of an alpha-L-rhamnosidase from Aspergillus terreus of interest in winemaking. (2001), J. Food Sci., 66, 204-209.
[Cui 2006] Cui, Z.; Maruyama, Y.; Mikami, B.; Hashimoto, W.; Murata, K. Crystallization and preliminary crystallographic analysis of the family GH78 alpha-L-rhamnosidase RhaB from Bacillus sp. GL1 (2006), Acta Crystallogr. Sect. F, 62, 646-648.
[Cui 2007] Cui, Z.; Maruyama, Y.; Mikami, B.; Hashimoto, W.; Murata, K. Crystal structure of glycoside hydrolase family 78 alpha-L-Rhamnosidase from Bacillus sp. GL1 (2007), J. Mol. Biol., 374, 384-398.
[Pachl 2018] Pachl, P.; Skerlova, J.; Simcikova, D.; Kotik, M.; Krenkova, A.; Mader, P.; Brynda, J.; Kapesova, J.; Kren, V.; Otwinowski, Z.; Rezacova, P. Crystal structure of native alpha-L-rhamnosidase from Aspergillus terreus (2018), Acta Crystallogr. Sect. D, 74, 1078-1084 .
[Ge 2017a] Ge, L.; Chen, A.; Pei, J.; Zhao, L.; Fang, X.; Ding, G.; Wang, Z.; Xiao, W.; Tang, F. Enhancing the thermostability of alpha-L-rhamnosidase from Aspergillus terreus and the enzymatic conversion of rutin to isoquercitrin by adding sorbitol (2017), BMC Biotechnol., 17, 21 .
[Li 2018b] Li, L.J.; Wu, Z.Y.; Yu, Y.; Zhang, L.J.; Zhu, Y.B.; Ni, H.; Chen, F. Development and characterization of an alpha-L-rhamnosidase mutant with improved thermostability and a higher efficiency for debittering orange juice (2018), Food Chem., 245, 1070-1078 .
[Li 2018c] Li, L.; Liao, H.; Yang, Y.; Gong, J.; Liu, J.; Jiang, Z.; Zhu, Y.; Xiao, A.; Ni, H. Improving the thermostability by introduction of arginines on the surface of alpha-L-rhamnosidase (r-Rha1) from Aspergillus niger (2018), Int. J. Biol. Macromol., 112, 14-21 .
[Li 2016] Li, L.; Yu, Y.; Zhang, X.; Jiang, Z.; Zhu, Y.; Xiao, A.; Ni, H.; Chen, F. Expression and biochemical characterization of recombinant alpha-L-rhamnosidase r-Rha1 from Aspergillus niger JMU-TS528 (2016), Int. J. Biol. Macromol., 85, 391-399 .
[Lei 2018] Lei, L.; Huang, B.; Liu, A.; Lu, Y.; Zhou, J.; Zhang, J.; Wong, W. Enzymatic production of natural sweetener trilobatin from citrus flavanone naringin using immobilised alpha-L-rhamnosidase as the catalyst (2018), Int. J. Food Sci. Technol., 53, 2097-2103 .
[Ge 2018] Ge, L.; Li, D.; Wu, T.; Zhao, L.; Ding, G.; Wang, Z.; Xiao, W. B-factor-saturation mutagenesis as a strategy to increase the thermostability of alpha-L-rhamnosidase from Aspergillus terreus (2018), J. Biotechnol., 275, 17-23 .
[Spohner 2015] Spohner, S.; Zahn, D.; Schaum, V.; Quitmann, H.; Czermak, P. Recombinant alpha-L-rhamnosidase from Aspergillus terreus in selective trimming of alpha-L-rhamnose from steviol glycosides (2015), J. Mol. Catal. B, 122, 248-254 .